# CHRNA7
Organism: Homo sapiens
Identifier: P36544
Protein name: Neuronal acetylcholine receptor subunit alpha-7

Regulation collected from pathway and interaction resources:
CHAT+SLC10A4 complex acts on CHRNA7 [CellChatDB; PMID 25176177, 33674322]
SLURP1 (Secreted Ly-6/uPAR-related protein 1) acts on CHRNA7 [CellChatDB, CellTalkDB, Cellinker, connectomeDB2020; PMID 29545933, 25558396]
CHAT+SLC18A3 complex acts on CHRNA7 [CellChatDB; PMID 33674322]
CHAT+SLC5A7 complex acts on CHRNA7 [CellChatDB; PMID 33674322]
SLURP2 (Secreted Ly-6/uPAR domain-containing protein 2) acts on CHRNA7 [CellChatDB, Cellinker; PMID 27485575]
SRC (Proto-oncogene tyrosine-protein kinase Src) inhibits CHRNA7 [PhosphoSite, SIGNOR, iPTMnet, phosphoELM; PMID 16251431]
ZP3 (Zona pellucida sperm-binding protein 3) acts on CHRNA7 [connectomeDB2020; PMID 22577141]
Signalling regulators without a cited paper, each acts on CHRNA7: CHAT [CellPhoneDB]
Signalling regulators without a cited paper, each activates CHRNA7: FGFR3 [Cui2007, Wang]; IL1B [Wang]
EGR1 (Early growth response protein 1) induces transcription of CHRNA7 [ExTRI, HOCOMOCO, PAZAR, RegNetwork, TRED, DoRothEA confidence A; PMID 10693923, 24412748, 9254668]
NR3C1 (Glucocorticoid receptor) induces transcription of CHRNA7 [ExTRI, NTNU.Curated; PMID 15147903]
STAT6 (Signal transducer and activator of transcription 6) regulates transcription of CHRNA7 [PAZAR; PMID 21828071]
Transcription factors without a cited paper, each regulates transcription of CHRNA7: SP1 [HOCOMOCO, RegNetwork, TRED, DoRothEA confidence C]
Phosphorylation at Tyr386 by SRC [KEA, PhosphoSite, SIGNOR, phosphoELM; PMID 16251431]
Phosphorylation at Tyr415 by SRC [PhosphoSite, phosphoELM]
Phosphorylation at Tyr442 by SRC [KEA, PhosphoSite, SIGNOR, phosphoELM; PMID 16251431]
Phosphorylation at Tyr471 by SRC [PhosphoSite, phosphoELM]
Binding partners, no direction known: ADCY6 [HPRD, SPIKE; PMID 12748066, 16713569]; APP [HINT, HPRD, IntAct, SPIKE; PMID 10681545, 28750690, 32814053, 17145710]

Intercellular roles and location: cell surface, extracellular, intracellular, ion channel, plasma membrane, receptor, transmembrane, transporter
NetPath pathways: Wnt